PDI1 (SGD:S000000548)
GO-CAM causal activity model. Organism: Saccharomyces cerevisiae S288C.

Annotated activities:
- PDI1 acts in protein folding [PMID 11157982]
- PDI1 acts in mannose trimming involved in glycoprotein ERAD pathway [PMID 21700223]
- PDI1 acts in protein alpha-1,2-demannosylation [PMID 21700223]
- PDI1 has obsolete unfolded protein binding [PMID 16002399]
- PDI1 has protein binding; input EPS1 [PMID 16002399]
- PDI1 has protein disulfide isomerase activity [PMID 16002399]
- PDI1 has protein-disulfide reductase activity [PMID 16002399]
Other statements:
- PDI1 (located in endoplasmic reticulum lumen) [PMID 1761554]
- PDI1 (located in endoplasmic reticulum) [PMID 26928762]